Organism: Staphylothermus marinus (strain ATCC 43588 / DSM 3639 / JCM 9404 / F1)

Sub-pathway: NAD(+) from deamido-NAD(+) (ammonia route)
Step 1 of 1: NH(3)-dependent NAD(+) synthetase, gene nadE (Smar_1310), UniProt A3DP41, EC 6.3.1.5
  deamido-NAD(+) + NH4(+) + ATP = AMP + diphosphate + NAD(+) + H(+) [RHEA:21188]
  Evidence for the pathway: by sequence model

Pathway: NAD(+) biosynthesis (cofactor biosynthesis) in Staphylothermus marinus (strain ATCC 43588 / DSM 3639 / JCM 9404 / F1).
